loa (ZFIN:ZDB-GENE-070117-2178)
Organism: Danio rerio
Type: Gene Ontology causal activity model

Annotated activities:
- ZDB-GENE-070117-2178 acts causally upstream of or within heart morphogenesis [mutant phenotype: PMID 9007249]